16beta-hydroxy-beta-amyrin (cpd31474) in ModelSEED biochemistry

formula C30H50O2, charge 0, mass 442.724; SMILES CC1(C)CC[C@]2(C)[C@@H](O)C[C@]3(C)C(=CC[C@@H]4[C@@]5(C)CC[C@H](O)C(C)(C)[C@@H]5CC[C@]43C)[C@@H]2C1; InChIKey VLRYIIPJIVGFIV-QQSFYHFXSA-N

Synonyms: (3beta,16beta)-Olean-12-ene-3,16-diol; (3beta,16beta)-olean-12-ene-3,16-diol; 3beta,16beta-Dihydroxyolean-12-ene; maniladiol; olean-12-ene-3beta,16beta-diol

MetaCyc CPD-16621; ChEBI 138945

Formed in:
- O2 + beta-Amyrin + Reduced flavin <=> H2O + H+ + Flavin + 16beta-hydroxy-beta-amyrin (rxn41938, EC 1.14.14.63)
- O2 + beta-amyrin + reduced [NADPH--hemoprotein reductase] <=> H2O + H+ + 16beta-hydroxy-beta-amyrin + oxidized [NADPH--hemoprotein reductase] (rxn53895)
Consumed in:
- O2 + Reduced flavin + 16beta-hydroxy-beta-amyrin <=> H2O + H+ + Flavin + 12,13beta-epoxy-16beta-hydroxy-beta-amyrin (rxn47820)